Candidate Homo sapiens genes, from OCR of the figure and alias matching: EBP, REG3A, PCDH8, ASPH

Caption: Top panel, Model of P pilus formation by the chaperone-usher pathway in uropathogenic E. coli. After secretion of pilus subunits into the periplasm via the general Sec machinery, periplasmic chaperones (dark green) serve as folding templates, providing a beta-sheet that enables proper folding of the pilin subunits into immunoglobulin-like domains, but in a non-conical orientation, in a mechanism called donor strand complementation. Assembly and anchoring of the pilus occurs at an outer membrane pore known as the usher (orange). The pilus tip adhesin (red) is the first subunit to interact with the usher, via a preferential interaction between the tip adhesin/periplasmic chaperone complex and the usher N-terminal periplasmic domain (NTD, light blue), and this interaction initiates assembly by causing a conformational change in the usher that “unplugs” (Plug, dark blue) the pore and displaces the tip adhesin subunit/chaperone complex to two C-terminal usher domains, CTD1 (yellow) and CTD2 (purple) (, , ). The next pilin subunit/chaperone complex then binds to the NTD and if it has an N-terminal extension that is able to complete the immunoglobulin fold of the preceding subunit in a canonical fashion, this provides the free energy to displace the chaperone, in a process called donor strand exchange, and drive assembly (–, ). In P pili, this occurs repeatedly, incorporating anywhere from hundreds to thousands of PapA major pilin subunits (green) in the pilus, until PapH (brown) is incorporated into pilus. PapH is a terminator because it is unable to undergo donor strand exchange (). Small molecule inhibitors (pink) that disrupt pilus assembly (“pilicides”) or adhesin binding to its receptor (“pilus adhesin antagonists”) have been identified (, ). Bottom panel, Model of sortase-mediated assembly of the endocarditis- and biofilm-associated pilus (Ebp pilus) in E. faecalis (). Unlike CUP pili in Gram-negative bacteria, sortase-assembled pilus subunits are covalently linked. Pilin subunits are first secreted to the outside of the cell via the general Sec machinery, and are retained in the membrane via a hydrophobic domain within their cell wall sorting sequence. Sortase C (SrtC, yellow) cleaves the EbpA (red) LPETG sequence, resulting in an EbpA-SrtC thioacyl intermediate that is resolved by the EbpC (green) Lys186 nucleophile. Pilus polymerization occurs when SrtC processes the EbpC LPSTG sequence at the base of a growing, membrane-associated pilus forming a pilus-SrtC intermediate that is resolved by the Lys186 of an incoming EbpC subunit. EbpB (brown) incorporates at the base of a pilus fiber when its Lys179 nucleophile resolves a pilus-SrtC intermediate. Sortase A (SrtA, blue) processing of the EbpB LPKTN sequence leads to eventual incorporation of the mature pilus into the cell wall. Sortase inhibitors (pink) may be useful for disrupting the virulence potential of Gram-positive uropathogens.
Paper: Drug and Vaccine Development for the Treatment and Prevention of Urinary Tract Infections. Valerie P. O’Brien, et al. Microbiol Spectr. ;4(1):10.1128/microbiolspec.UTI-0013-2012. PMC4887100, Figure 2
Pathway figure: Drug and Vaccine Development for the Treatment and Prevention of Urinary Tract Infections
